N(7)-methylguanine-tRNA biosynthesis in Histophilus somni (strain 129Pt) (Haemophilus somnus)

Class: tRNA modification

Member: tRNA (guanine-N(7)-)-methyltransferase, gene trmB (HS_1666), UniProt Q0I516, EC 2.1.1.33
  guanosine(46) in tRNA + S-adenosyl-L-methionine = N(7)-methylguanosine(46) in tRNA + S-adenosyl-L-homocysteine [RHEA:42708]
  Evidence for the pathway: by sequence model
